Pathway: L-proline degradation into L-glutamate
Organism: Bacillus anthracis (strain A0248)

Class: Amino-acid degradation

Sub-pathway: L-glutamate from L-proline
Step 2 of 2: 1-pyrroline-5-carboxylate dehydrogenase, gene rocA (BAA_0363), UniProt C3PBP4, EC 1.2.1.88
  L-glutamate 5-semialdehyde + NAD(+) + H2O = L-glutamate + NADH + 2 H(+) [RHEA:30235]
  Evidence for the pathway: by sequence model
